Organism: Clostridium botulinum (strain Okra / Type B1)

Sub-pathway: coproporphyrinogen-III from 5-aminolevulinate
Step 2 of 4: Porphobilinogen deaminase, gene hemC (CLD_3639), UniProt B1IHD1, EC 2.5.1.61
  4 porphobilinogen + H2O = hydroxymethylbilane + 4 NH4(+) [RHEA:13185]
  Cofactors: dipyrromethane
  Evidence for the pathway: by sequence model

Pathway: protoporphyrin-IX biosynthesis (porphyrin-containing compound metabolism) in Clostridium botulinum (strain Okra / Type B1).
